Curated chemical-gene interactions, Comparative Toxicogenomics Database
Organism: Mus musculus

Interactions in context:
- the compound inhibits the reaction [Isoproterenol promotes the reaction [Dexamethasone results in increased expression of AGT protein]] (PMID 7843740)

Effects on cell and tissue processes:
- the compound results in decreased axonogenesis involved in innervation, in Somatosensory Cortex, Neurons (PMID 27358460)
- the compound inhibits the reaction [ZFP36L2 protein mutant form results in decreased meiotic cell cycle], in Ovary (PMID 24830504)
- the compound results in increased negative regulation of cAMP-mediated signaling, in Central Nervous System, Neurons (PMID 27358460)
- the compound results in increased negative regulation of long-term synaptic potentiation, in Somatosensory Cortex, Neurons (PMID 27358460)

Compound: adenosine-3',5'-cyclic phosphorothioate (MeSH C016957)
